abscisic acid receptor PYR/PYL family
KEGG ortholog K14496
Symbol: PYL

## Pathways
* MAPK signaling pathway - plant (map04016)
* Plant hormone signal transduction (map04075)

## Genes in model organisms
* Arabidopsis thaliana (thale cress): RCAR1, PYL3, PYL2, PYL4, PYL6, PYL7, PYR1, PYL13, PYL10, PYL5, PYL11, PYL12, PYL1, RCAR3
* Oryza sativa japonica (Japanese rice): 107276790, 107276820, 4328916, 4332548, OsPYL11, 4339083, 4341193, 4341194, 4341308, 4349472, 9270643, 9272602

## References
* Park SY et al. Abscisic acid inhibits type 2C protein phosphatases via the PYR/PYL family of START proteins. Science 324:1068-71 (2009) doi:10.1126/science.1173041
* Nishimura N et al. Structural mechanism of abscisic acid binding and signaling by dimeric PYR1. Science 326:1373-9 (2009) doi:10.1126/science.1181829
